Left side:
- N-acetyl-D-galactosamine: CHEBI:28037; formula C8H15NO6, charge 0; SMILES CC(=O)N[C@H]1C(O)O[C@H](CO)[C@H](O)[C@@H]1O
- ATP [ATP(4−)]: CHEBI:30616; formula C10H12N5O13P3, charge -4; SMILES Nc1ncnc2c1ncn2[C@@H]1O[C@H](COP(=O)([O-])OP(=O)([O-])OP(=O)([O-])[O-])[C@@H](O)[C@H]1O
Right side:
- N-acetyl-D-galactosamine 6-phosphate [N-acetyl-D-galactosamine 6-phosphate(2−)]: CHEBI:71673; formula C8H14NO9P, charge -2; SMILES CC(=O)N[C@H]1C(O)O[C@H](COP(=O)([O-])[O-])[C@H](O)[C@@H]1O
- ADP [ADP(3−)]: CHEBI:456216; formula C10H12N5O10P2, charge -3; SMILES Nc1ncnc2c1ncn2[C@@H]1O[C@H](COP(=O)([O-])OP(=O)([O-])[O-])[C@@H](O)[C@H]1O
- H(+) [hydron]: CHEBI:15378; formula H, charge 1; SMILES [H+]
Reaction SMILES (left to right): CC(=O)N[C@H]1C(O)O[C@H](CO)[C@H](O)[C@@H]1O.NC1=NC=NC2=C1N=CN2[C@@H]1O[C@H](COP(=O)([O-])OP(=O)([O-])OP(=O)([O-])[O-])[C@@H](O)[C@H]1O>>CC(=O)N[C@H]1C(O)O[C@H](COP(=O)([O-])[O-])[C@H](O)[C@@H]1O.NC1=NC=NC2=C1N=CN2[C@@H]1O[C@H](COP(=O)([O-])OP(=O)([O-])[O-])[C@@H](O)[C@H]1O.[H+]
Status: approved, chemically balanced.

Enzymes curated in Swiss-Prot (1 proteins, 1 organisms):
- Shewanella sp. (strain ANA-3): agaK, N-acetylgalactosamine kinase AgaK (A0KYQ6; experimental; PMID:22711537)

Literature: PMID:22711537

These participants make up RHEA:47676: N-acetyl-D-galactosamine + ATP = N-acetyl-D-galactosamine 6-phosphate + ADP + H(+)
Cross-references: MetaCyc RXN-13547
